Ortholog: 5-nitrosalicylate dioxygenase
KEGG ortholog K18250
Symbol: naaB
EC: 1.13.11.64

[Functional classification]
* KEGG Orthology (KO) > Not Included in Pathway or Brite > Unclassified: metabolism > Enzymes with EC numbers
* Enzymes > 1. Oxidoreductases > 1.13  Acting on single donors with incorporation of molecular oxygen (oxygenases) > 1.13.11  With incorporation of two atoms of oxygen > 1.13.11.64  5-nitrosalicylate dioxygenase

[References]
* Qu Y and Spain JC. Biodegradation of 5-nitroanthranilic acid by Bradyrhizobium sp. strain JS329. Appl Environ Microbiol 76:1417-22 (2010) doi:10.1128/AEM.02816-09
